Haecon_GEMv05: Serotonin and melatonin biosynthesis
Organism: Haemonchus contortus
12 reactions and 17 genes.

1. 5-Hydroxy-L-tryptophan decarboxy-lyase (MAR04545), EC 4.1.1.28
   5-hydroxy-L-tryptophan + H+ → CO2 + serotonin  (cytosol)
   Genes: V3C99_010875
   Evidence: PMID 11513473

2. MAR04554
   6-hydroxy-1,2,3,4-tetrahydro-beta-carboline + H2O ⇌ formaldehyde + serotonin  (cytosol)
   Evidence: PMID 8891913

3. S-Adenosyl-L-methionine:amine N-methyltransferase (MAR04555), EC 2.1.1.49
   SAM + serotonin → H+ + N-methylserotonin + SAH  (cytosol)
   Genes: V3C99_000078 or V3C99_002738

4. S-Adenosyl-L-methionine:amine N-methyltransferase (MAR04556), EC 2.1.1.49
   N-methylserotonin + SAM ⇌ bufotenine + 2 H+ + SAH  (cytosol)
   Genes: V3C99_000078 or V3C99_002738

5. 5-Hydroxytryptamine:oxygen oxidoreductase(deaminating)(flavin-containing) (MAR04558), EC 1.4.3.4
   H2O + O2 + serotonin → 5-hydroxyindoleacetaldehyde + H+ + H2O2 + NH3  (cytosol)
   Genes: V3C99_013828

6. 5-Hydroxyindoleacetaldehyde:NAD+ oxidoreductase (MAR04559), EC 1.2.1.3
   5-hydroxyindoleacetaldehyde + H2O + NAD+ → 5-hydroxyindoleacetate + 2 H+ + NADH  (cytosol)
   Genes: V3C99_001141 or V3C99_001712 or V3C99_013685 or V3C99_013686
   Evidence: PMID 8155713, 8605195

7. MAR04561, EC 1.1.1.1
   5-hydroxyindoleacetaldehyde + H+ + NADPH ⇌ 5-hydroxytryptophol + NADP+  (cytosol)
   Genes: V3C99_015227 or V3C99_016776
   Evidence: PMID 10336614

8. MAR04549, EC 2.8.2.-
   6-hydroxymelatonin-sulfate + H+ ⇌ 6-hydroxymelatonin + sulfite  (cytosol)
   Genes: V3C99_007526 or V3C99_012297 or V3C99_019170

9. melatonin,NADPH---hemoprotein reductase:oxygen oxidoreductase (MAR04548), EC 1.14.14.1
   6-hydroxymelatonin + H+ ⇌ hydroxide + melatonin  (cytosol)
   Genes: V3C99_012815 or V3C99_013232 or V3C99_013894 or V3C99_015041
   Evidence: PMID 12044950

10. MAR04552
   hydroxide + melatonin ⇌ melatonin radical  (cytosol)
   Evidence: PMID 12044950

11. MAR04553
   cyclic-3-hydroxymelatonin + H2O ⇌ hydroxide + melatonin radical  (cytosol)
   Evidence: PMID 12044950

12. MAR04551
   2 formyl-N-acetyl-5-methoxykynurenamine + H2O2 → CO2 + formate + H+ + 2 N-acetyl-5-methoxykynuramine  (cytosol)
   Evidence: PMID 12044950